Organism: Clostridium botulinum (strain 657 / Type Ba4)

Member: S-adenosylmethionine:tRNA ribosyltransferase-isomerase, gene queA (CLJ_B3334), UniProt C3KTD1, EC 2.4.99.17
  7-aminomethyl-7-carbaguanosine(34) in tRNA + S-adenosyl-L-methionine = epoxyqueuosine(34) in tRNA + adenine + L-methionine + 2 H(+) [RHEA:32155]
  Location: Cytoplasm
  Evidence for the pathway: by sequence model
Member: Queuine tRNA-ribosyltransferase, gene tgt (CLJ_B3333), UniProt C3KTD0, EC 2.4.2.29
  7-aminomethyl-7-carbaguanine + guanosine(34) in tRNA = 7-aminomethyl-7-carbaguanosine(34) in tRNA + guanine [RHEA:24104]
  Cofactors: Zn(2+)
  Function: Catalyzes the base-exchange of a guanine (G) residue with the queuine precursor 7-aminomethyl-7-deazaguanine (PreQ1) at position 34 (anticodon wobble position) in tRNAs with GU(N) anticodons (tRNA-Asp, -Asn, -His and -Tyr). Catalysis occurs through a double-displacement mechanism. The nucleophile active site attacks the C1' of nucleotide 34 to detach the guanine base from the RNA, forming a covalent enzyme-RNA intermediate. The proton acceptor active site deprotonates the incoming PreQ1, allowing a nucleophilic attack on the C1' of the ribose to form the product. After dissociation, two additional enzymatic reactions on the tRNA convert PreQ1 to queuine (Q), resulting in the hypermodified nucleoside queuosine (7-(((4,5-cis-dihydroxy-2-cyclopenten-1-yl)amino)methyl)-7-deazaguanosine).
  Evidence for the pathway: by sequence model

Pathway: tRNA-queuosine biosynthesis (trna modification) in Clostridium botulinum (strain 657 / Type Ba4).
